A human signalling or metabolic network element (an asterisk marks a variant)

Definition:
BCL2* -| BAX -> CYCS == APAF1 -> CASP9 -> (CASP3,CASP7)

Steps:
1. BCL2* inhibits BAX.
2. BAX leads to CYCS.
3. CYCS forms a complex with APAF1.
4. APAF1 activates CASP9.
5. CASP9 activates (CASP3,CASP7).

Variants:
* 596v1 (BCL2*)  BCL2 overepression

Genes:
* BCL2; BCL2, apoptosis regulator (GeneID 596)
* BAX; BCL2 associated X, apoptosis regulator (GeneID 581)
* CYCS; cytochrome c, somatic (GeneID 54205)
* APAF1; apoptotic peptidase activating factor 1 (GeneID 317)
* CASP9; caspase 9 (GeneID 842)
* CASP3; caspase 3 (GeneID 836)
* CASP7; caspase 7 (GeneID 840)

Name of this network: BCL2-overexpression to intrinsic apoptotic pathway
KEGG network element N00100, Homo sapiens
Type: Variant

Network maps:
* Small cell lung cancer (nt06267)
* Apoptosis (cancer) (nt06231)

Pathways:
* Small cell lung cancer (hsa05222)

Diseases:
* Small cell lung cancer (H00013)

References:
* Shivapurkar N et al. Apoptosis and lung cancer: a review. J Cell Biochem 88:885-98 (2003) doi:10.1002/jcb.10440
* Weyhenmeyer B et al. Targeting the anti-apoptotic Bcl-2 family members for the treatment of cancer. Exp Oncol 34:192-9 (2012)
